Pyrimidine Metabolism
Source: PANTHER, through Pathway Commons. Organism: Homo sapiens.
The pairs below are inferred automatically from reactions and complexes. Any citations are for those, not for the pair itself.

Binary relations derived from the pathway's reactions:
- CDA catalyses a step that precedes the step catalysed by TK1 [PMID 7923172, 8001985, 8422236, 9342341, 12535661, 14744791 and 2 more].
- DPYD catalyses a step that precedes the step catalysed by DPYSL2 [PMID 1512248, 8221682, 8973361]; DPYSL3, DPYSL5; DPYS [PMID 1512248, 8083224, 8221682, 8973361, 9718352, 14705962].
- DPYS catalyses a step that precedes the step catalysed by UPB1 [PMID 9718352, 10989446, 11508704, 15385443].
- Each of DPYSL2, DPYSL3, DPYSL5 catalyses a step that precedes the step catalysed by UPB1.
- DUT catalyses a step that precedes the step catalysed by TYMS [PMID 2656695, 8631816].
- NT5E catalyses a step that precedes the step catalysed by CDA.
- UPB1 catalyses a step that precedes the step catalysed by ABAT [PMID 11238307, 11508704].
- Each of 2'-deoxycytidine, cytidine is consumed under control of CDA [PMID 7923172, 8001985, 8422236, 14744791, 15087440, 15689149].
- 5,6-dihydrouracil is consumed under control of DPYSL2 [PMID 8973361]; DPYSL3, DPYSL5; DPYS [PMID 8973361, 9718352].
- 2'-deoxyuridine is consumed under control of TK1 [PMID 9342341, 12535661, 15611477].
- Each of uridine 5'-monophosphate, dTMP, cytidine 5'-monophosphate is consumed under control of NT5E.
- uridine is consumed under control of UCKL1 [PMID 195585, 11306702, 12199906, 14609716, 15130468].
- 2-oxoglutarate(2-) is consumed under control of ABAT [PMID 7721088, 7851425, 10407778, 11238307, 15304357].
- Each of CDP, UDP is consumed under control of RRM2, RRM2B.
- hydrogencarbonate is consumed under control of CAD [PMID 19472, 4684686, 8619816].
- Each of uracil, thymine is consumed under control of DPYD [PMID 1512248, 8083224, 8221682, 14705962].
- dUMP is consumed under control of TYMS.
- dUTP is consumed under control of DUT [PMID 8631816, 9070952, 12799180].
- thymidine is consumed under control of TK1 [PMID 1063125, 2026611, 3335503, 3372530, 8340387, 15733844].
- 5,6-dihydrothymine is consumed under control of DPYSL2, DPYSL3, DPYSL5; DPYS [PMID 9718352].
- 3-aminoisobutyrate is consumed under control of ABAT.
- 2'-deoxycytidine is used to produce ammonia; 2'-deoxyuridine [PMID 7923172, 8001985, 8422236, 14744791, 15087440, 15689149].
- 2'-deoxyuridine is used to produce uracil [PMID 1590793, 6087295, 7284378, 7488099, 9305963, 11278417 and 3 more]; dUMP.
- uridine 5'-monophosphate is used to produce UDP, uridine.
- uridine is used to produce alpha-D-ribose 1-phosphate, uridine 5'-monophosphate; uracil [PMID 7488099, 11278417, 12084455, 12849978, 19291308].
- ADP is used to produce ATP.
- Each of 2-oxoglutarate(2-), 3-aminoisobutyrate is used to produce glutamate(2-).
- dTMP is used to produce dTDP, thymidine.
- CDP is used to produce dCDP.
- cytidine 5'-monophosphate is used to produce CDP, cytidine.
- cytidine is used to produce ammonia; ammonium, uridine [PMID 7923172, 8001985, 8422236, 14744791, 15087440, 15689149].
- uracil is used to produce 5,6-dihydrouracil [PMID 1260500, 1512248, 8083224, 8221682].
- dUMP is used to produce dTMP.
- dUTP is used to produce dUMP.
- thymidine is used to produce dTMP; thymine [PMID 718961, 1590793, 7028324, 7284378, 9693094, 14725767].
- thymine is used to produce 5,6-dihydrothymine [PMID 1260500, 1512248, 8083224, 8221682, 8615641].
- phosphate(3-) is used to produce alpha-D-ribose 1-phosphate, uracil.
- dCDP is used to produce dCTP.
- phosphate ion is used to produce alpha-D-ribose 1-phosphate, thymine, uracil.
- ABAT controls production of glutamate(2-).
- CDA controls production of ammonia; 2'-deoxyuridine, ammonium, uridine [PMID 7923172, 8001985, 8422236, 14744791, 15087440, 15689149].
- DPYD controls production of 5,6-dihydrothymine, 5,6-dihydrouracil [PMID 1512248, 8083224, 8221682, 14705962].
- DUT controls production of dUMP.
- GDA controls production of ammonia.
- NT5E controls production of cytidine, thymidine, uridine [PMID 2129526, 2826576, 16377327].
- Each of RRM2, RRM2B controls production of dCDP.
- TK1 controls production of dTMP, dUMP.
- TYMS controls production of dTMP.
- UCKL1 controls production of uridine 5'-monophosphate.
- UPB1 controls production of 3-aminoisobutyrate, beta-alanine.
- 2'-deoxyuridine reacts with phosphate(3-).
- uridine reacts with phosphate ion, phosphate(3-).
- 2-oxoglutarate(2-) reacts with 3-aminoisobutyrate.
- thymidine reacts with phosphate ion.

Genes (17): ABAT, CAD, CDA, DPYD, DPYS, DPYSL2, DPYSL3, DPYSL5, DUT, GDA, NT5E, RRM2, RRM2B, TK1, TYMS, UCKL1, UPB1
Small molecules (31): 2'-deoxycytidine; 2'-deoxyuridine; 2-oxoglutarate(2-); 3-aminoisobutyrate; 5,6-dihydrothymine; 5,6-dihydrouracil; ADP; ATP; CDP; UDP; alpha-D-ribose 1-phosphate; ammonia; ammonium; beta-alanine; cytidine; cytidine 5'-monophosphate; dCDP; dCTP; dTDP; dTMP; dUMP; dUTP; glutamate(2-); hydrogencarbonate; phosphate ion; phosphate(3-); thymidine; thymine; uracil; uridine; uridine 5'-monophosphate